Regulon: sgrR regulon
Species: Escherichia coli K-12 MG1655
Database: CoryneRegNet 7
Regulator gene: b0069, DNA-binding transcriptional dual regulator SgrR

Activated targets (3):
Operon starting at b4662
  - setA (b0070), sugar exporter SetA: experimental (RegulonDB)
  - sgrT (b4662), PtsG glucose transporter inhibitor: site TTGCTGTCTTTTGCACAGGAGTTCCCCTTTTATG, experimental (RegulonDB)
- alaC (b2379), glutamate--pyruvate aminotransferase AlaC: site TAATACACCATTTATCTATCAATCCCCTTTTAAA, experimental (RegulonDB)

Repressed targets (3):
Operon starting at b0069
  - thiQ (b0066), thiamine ABC transporter ATP binding subunit: experimental (RegulonDB)
  - sgrR (b0069), DNA-binding transcriptional dual regulator SgrR: site CATAAAAGGGGAACTCCTGTGCAAAAGACAGCAA, experimental (RegulonDB)
  - thiP (b0067), thiamine ABC transporter membrane subunit: experimental (RegulonDB)
